Ortholog: heat shock protein beta-6
KEGG ortholog K09545
Symbol: HSPB6

Genes in model organisms:
  Homo sapiens (human): HSPB6
  Mus musculus (house mouse): Hspb6
  Rattus norvegicus (rat): Hspb6
